ARL5B (ADP-ribosylation factor-like 5B)
Signalling relations curated in SPIKE. Organism: Homo sapiens.

- Interacts with: RCHY1 (IP) [PMID 16713569]